7,8-dihydroneopterin triphosphate biosynthesis in Thermosipho melanesiensis (strain DSM 12029 / CIP 104789 / BI429)

Class: Cofactor biosynthesis

Sub-pathway: 7,8-dihydroneopterin triphosphate from GTP
Step 1 of 1: GTP cyclohydrolase FolE2, gene folE2 (Tmel_0531), UniProt A6LKE7, EC 3.5.4.16
  GTP + H2O = 7,8-dihydroneopterin 3'-triphosphate + formate + H(+) [RHEA:17473]
  Evidence for the pathway: by sequence model
